Organism: Homo sapiens
Source: CORUM
Cell line: HUVECs, VEGF-treated
Purification: anti bait coimmunoprecipitation
Reference: PMID 18377662

Subunits (3):
- KDR (kinase insert domain receptor): Vascular endothelial growth factor receptor 2
- PTPN6 (protein tyrosine phosphatase non-receptor type 6): Tyrosine-protein phosphatase non-receptor type 6
- SRC (SRC proto-oncogene, non-receptor tyrosine kinase): Proto-oncogene tyrosine-protein kinase Src

Complex: KDR-PTPN6-SRC complex
KDR, SRC (c-Src) and SHP-1 are part of one complex. KDR and SHP-1 (PTPN6) are constitutively associated. SHP-1 (PTPN6) is activated upon VEGF treatment through c-Src leading to dephosphorylation of VEGFR2 and attenuation of VEGF-induced endothelial DNA synthesis.
Synonyms: VEGFR2-SHP1-SRC complex
Functions: cell surface receptor protein tyrosine kinase signaling pathway; cellular response to vascular endothelial growth factor stimulus; vascular endothelial growth factor signaling pathway; vascular endothelial growth factor binding; regulation of angiogenesis; vascular endothelial growth factor receptor signaling pathway
Drugs: The clinically approved drugs both, dasatinib and bosutinib, are Src/Abl kinase inhibitor drugs and induce anti-inflammatory macrophages by inhibiting the salt-inducible kinases (PMID: 24692691; 25351958). Dasatinib potently inhibits the proliferation of many Triple-negative breast cancer (TNBC) cell lines. Bosutinib reduced the efficacy of Dasatinib in triple-negative breast cancer cell lines (PMID: 24692691).
